protein-coupled estrogen receptor 1 (GPER) activation leads to Increased, Intracellular Calcium overload
Key event relationship 3246, AOP-Wiki
Upstream event: protein-coupled estrogen receptor 1 (GPER) activation
Downstream event: Increased, Intracellular Calcium overload

Part of:
- Binding and activation of GPER leading to learning and memory impairments (AOP 535)